# Threo-3-hydroxyaspartate ammonia-lyase (SRY1, YKL218C, UniProt P36007); also called L-threo-3-hydroxyaspartate dehydratase

Organism: Saccharomyces cerevisiae S288C
EC: 4.3.1.16
General function: Involved in catalytic activity
Specific function: Exhibits dehydratase activity specific for L-threo-3- hydroxyaspartate

## Pathways
isoleucine biosynthesis (PW002476)

## Reactions
L-Threonine => hydron + water + (2Z)-2-aminobut-2-enoate

## Metabolites
Ammonia; (3S)-3-hydroxy-L-aspartic acid; L-Threonine; Oxalacetic acid; hydron; water; (2Z)-2-aminobut-2-enoate

## Gene Ontology
Function: catalytic activity; binding; cofactor binding; pyridoxal phosphate binding
Process: metabolic process; cellular metabolic process; cellular amino acid and derivative metabolic process; cellular amino acid metabolic process

## References
PMID 7941750, PMID 8196765, PMID 12951240, PMID 18407956